Complex: Glucosidase 2
Organism: Rattus norvegicus
Source: CORUM
Purification: cosedimentation in solution; ion exchange chromatography; molecular sieving
Reference: PMID 8910335
Functions: intracellular protein transport; protein targeting; protein transport; cellular protein modification process; protein binding; endoplasmic reticulum

Subunits (2):
- Ganab (glucosidase II alpha subunit): Alpha glucosidase 2 alpha neutral subunit (Predicted)
- Prkcsh (PRKCSH beta subunit of glucosidase II): Protein kinase C substrate 80K-H
